amygdalin and prunasin degradation

Organisms with evidence: Prunus serotina
Source: PlantCyc 17.0

Identifier: PWY-6011
Pathway class: Cyanogenic Glucoside Degradation
Linked pathways: hydrogen cyanide -> cyanide detoxification I
Expected taxonomic range: Amygdaloideae
References: PMID 12232341, 16652959

Summary:
Amygdalin is a phenylalanine-derived cyanogenic diglucoside. It is responsible for the bitterness in almond. Prunasin is the monoglycoside metabolite of amygdalin. Cyanogenic glycosides are β-glycosides of α-hydroxinitriles found in several thousand plant species. Under pathogen or herbivore attacks, cyanogenic glycosides are cleaved by plant beta-glucosidases to release the toxic hydrogen cyanide which serves as the first line of chemical defense. Amygdalin is accumulated in seeds of rosaceous stone fruits such as bitter almonds, apricots, cherries, peaches and plums. Because of the high amounts of amygdalin in seeds, it was suggested that it may serve as storage forms for reduced nitrogen. Studies have shown that upon seed germination, amygdalin is metabolized to hydrogen cyanide which is detoxified to amino acids asparagine and aspartate to provide nitrogen and carbonyl compounds for the developing seedlings.

Reactions in order:
1. H2O + (R)-amygdalin => (R)-prunasin + D-glucopyranose (EC 3.2.1.117; AMYGDALIN-BETA-GLUCOSIDASE-RXN)
   enzyme: amygdalin hydrolase [Prunus serotina], encoded by AH1; evidence: PMID 16652959. Note: Amygdalin hydrolase is a glycoprotein. Four isozymes were purified from black cherry seeds. They are all monomers having same molecular weight but different pI. The isozymes also have similar Km and Vmax towards amygdalin.
2. H2O + (R)-prunasin => (R)-mandelonitrile + D-glucopyranose (EC 3.2.1.118; PRUNASIN-BETA-GLUCOSIDASE-RXN)
   enzyme: prunasin hydrolase [Prunus serotina], encoded by PH1; evidence: PMID 3109321, 12114579. Note: Prunasin hydrolase is a glycoprotein. The black cherry genome has five prunasin hydrolase coding genes. Three isozymes have been purified from black cherry seeds. All have a narrow specificity towards (R)-prunasin. PH I and PH IIb, both are monomers, possessed fivefold greater Vmax/Km values than PH IIa (which is a dimer).
3. (R)-mandelonitrile => hydrogen cyanide + benzaldehyde (EC 4.1.2.10; MANDELONITRILE-LYASE-RXN)
   enzyme: mandelonitrile lyase [Arabidopsis thaliana], encoded by AT5G10300; evidence: PMID 17907254. Note: This enzyme has hydroxynitrile lyase activity in vitro. It can catalyze a sterospecific reaction using (R)-mandelonitrile, however this compound has not been reported in Arabidopsis and is not likely to be a natural substrate. A wide varierty of compounds including aliphatic and aromatic aldehydes as well as ketones can be enantioselectively transformed into the corresponding R-cyanohydrins by this enzyme in vitro but its in vivo biological role has not yet been determined.
   enzyme: (R)-mandelonitrile lyase [Phlebodium aureum], gene not recorded; inhibited by diethylpyrocarbonate; evidence: PMID 12228664. Note: The enzymatic accelerated cleavage of (R)-mandelonitrile into benzaldehyde and hydrogen cyanide is been catalyzed by mandelonitrile lyases. The (R)-mandelonitrile lyase purified from fronds of Phlebodium aureum is a multimer of 20 kDa and is involved in the bioactivation of R-vicianin as this is the only cyanogenic glucoside found in the fern. In contrast to the counterpart enzyme in Rosacea utilizing the same substrate, i.e. (R)-mandelonitrile the fern (R)-mandelonitrile lyase contains no flavin prosthetic group and shares no common properties with the rose (R)-mandelonitrile lyase. Inhibitor studies indicated that the (R)-mandelonitrile lyase of Phlebodium aureum may operate a different catalytic mechanism compared to other mandelonitrile lyases. The amino acids cysteine and serine are seemingly not involved in catalysis but histidine is. At least three isoenzymes exist in Phlebodium aureum which all are consistent regarding structure and catalytic activities. When immobilized in organic solvents the (R)-mandelonitrile lyase of Phlebodium aureum also catalyzes the addition of cyanide to aromatic and heterocyclic carbonyls indicating its usefulness for engineered pathways.
   enzyme: mandelonitrile lyase [Prunus serotina], encoded by MDL1; inhibited by benzyl alcohol, benzoate; evidence: PMID 3717954. Note: Mandelonitrile lyase is a flavoprotein. Five isozymes have been purified from black cherry seeds. They are all monomers differ slightly in molecular weight and isoelectric point. No difference was found in their pH optima and Km towards mandelonitrile.

Genes (4): AH1, PH1, AT5G10300, MDL1
